Curated chemical-gene interactions, Comparative Toxicogenomics Database
Organism: Bos taurus

The compound results in increased expression of mRNA:
- OXT, PAM (PMID 21656645)

The compound results in increased secretion of protein:
- OXT (PMID 16967098)

Compound: Coumestrol (MeSH D003375)
